Receptor: KCNQ1
Organism: Homo sapiens
Protein name: Potassium voltage-gated channel subfamily KQT member 1

Ligands in cell-cell communication lists:
CALM1 (Calmodulin-1): listed by CellTalkDB, LIANA consensus, LRdb, OmniPath ligrecextra, iTALK; PMID 28575668, 31883792, 25441029, 37192161
CALM3 (Calmodulin-3): listed by CellTalkDB, LIANA consensus, LRdb, OmniPath ligrecextra, iTALK; PMID 28575668, 19521339, 25441029, 36763058
CALM2 (Calmodulin-2): listed by CellTalkDB, LRdb, OmniPath ligrecextra, iTALK; PMID 28575668, 25441029
CALML3 (Calmodulin-like protein 3): listed by CellTalkDB, LIANA consensus; PMID 26184980
Mepivacaine: listed by MetaLinksDB; metabolite inhibition; score 700